A compound

Properties:
* Formula: C15H12O4
* Exact mass: 256.0736
* Mol weight: 256.25

Classification:
* Lipids > PK  Polyketides > PK13 Aromatic polyketides > PK1304 Anthracenes and phenanthrenes
* Phytochemical compounds > Polyketides > Anthraquinones > Anthrone type
* Dietary phytochemicals [br08012.html] > Other phytochemicals

Name of this compound: Aloe emodin anthrone
KEGG compound C16760

Comment:
* Aloe-emodin

Cross-references:
* CAS: 6247-99-0
* PubChem: 96023284
* NIKKAJI: J265.044D
